AKAP13 (A kinase (PRKA) anchor protein 13)
Signalling relations curated in SPIKE. Organism: Homo sapiens.

Member of: ARHGEFs (family)
Upstream: MYC inhibits (-) AKAP13 by transcription regulation. MYC putative target genes [Zeller 2006, PMID 17093053]
Interacts with: BAK1 (IP) [PMID 17353931]; YWHAB (IP) [PMID 15324660, 17353931]; YWHAZ [PMID 15161933]; RANBP2 (Y2H) [PMID 20936779]